# ARHGEF28
Type: protein
Organism: Homo sapiens
Identifier: Q8N1W1
Protein name: Rho guanine nucleotide exchange factor 28

Curated causal relations that act on it:
GNA13 (Guanine nucleotide-binding protein subunit alpha-13) up-regulates the activity of ARHGEF28 by binding.
  Evidence (PMID 25922072; Homo sapiens, HEK-293 cell): Taken together, the results suggest that active G13 and Gq form a complex with Rgnef and that G13 and Gq are upstream activators of Rgnef.

GNAQ (Guanine nucleotide-binding protein G(q) subunit alpha) up-regulates the activity of ARHGEF28 by binding.
  Evidence (PMID 25922072; Homo sapiens, HEK-293 cell): Taken together, the results suggest that active G13 and Gq form a complex with Rgnef and that G13 and Gq are upstream activators of Rgnef.

PTK2 (Focal adhesion kinase 1) up-regulates the activity of ARHGEF28 by phosphorylation.
  Evidence (PMID 21643014; Homo sapiens): Importantly, FAK promotes p190RhoGEF tyrosine phosphorylation and enhances activation of RhoA ( ). Importantly, FAK promotes p190RhoGEF tyrosine phosphorylation and enhances activation of RhoA.